MNXR114467: protein-Npi-phospho-L-histidine:2-O-alpha-mannopyranosyl-D-glycerate 6'-O-phosphotransferase

Reaction: 2 H(+) + Protein histidine + (2R)-2-O-(6-phospho-alpha-D-mannosyl)-glycerate = (2R)-2-O-(alpha-D-mannosyl)-glycerate + Protein N(pi)-phospho-L-histidine
Mass and charge balanced.
EC numbers: 2.7.1.195 (protein-N(pi)-phosphohistidine--2-O-alpha-mannosyl-D-glycerate phosphotransferase)

The same reaction in each source database:
- KEGG R11169 (protein-Npi-phospho-L-histidine:2-O-alpha-mannopyranosyl-D-glycerate 6'-O-phosphotransferase): Protein N(pi)-phospho-L-histidine + 2-O-(alpha-D-Mannosyl)-D-glycerate <=> Protein histidine + 2-O-(6-Phospho-alpha-mannosyl)-D-glycerate
